Organism: Homo sapiens

Regulation collected from pathway and interaction resources:
1. AR (Androgen receptor) regulates transcription of [this gene product] [HTRIdb; PMID 20610535]
2. FOXP3 (Forkhead box protein P3) regulates transcription of [this gene product] [HTRIdb; PMID 20554955]
3. Binding partners, no direction known: EVI5 [HINT, HuRI, IntAct; PMID 33961781, 32296183]

Intercellular roles and location: intracellular

Target: MB21D2
Identifier: Q8IYB1
Protein name: Nucleotidyltransferase MB21D2